Reaction: (S)-malate + NH4(+) = 2-hydroxysuccinamate + H2O
Mass and charge balanced.

The same reaction in each source database:
- SABIO-RK: H2O + 2-Hydroxysuccinamate = NH3 + Malate

Names: omega-amidase
EC numbers: 3.5.1.3 (omega-amidase)
Source identifiers: SABIO-RK 15060
MetaNetX MNXR172844
